Myb-MuvB-FOXM1 transcriptional activation complex
Organism: Homo sapiens
Complex Portal accession: CPX-7462
Also called: MMB-MYBB complex; BMYB-MMBcomplex

Transcriptional activation complex which forms in the G2 phase and transactivates cell-cycle genes. Genes activated by Myb-MuvB contain a cell-cycle homology region (CHR) DNA element in their promoters which is bound by LIN54

Gene Ontology: RNA polymerase II transcription regulator complex (GO:0090575); DNA-binding transcription activator activity, RNA polymerase II-specific (GO:0001228); sequence-specific double-stranded DNA binding (GO:1990837); positive regulation of transcription by RNA polymerase II (GO:0045944); nucleus (GO:0005634)

Components:
1. MYBL2 (Myb-related protein B, UniProt P10244)
2. FOXM1 (Forkhead box protein M1, UniProt Q08050)
3. RBBP4 (Histone-binding protein RBBP4, UniProt Q09028)
4. LIN52 (Protein lin-52 homolog, UniProt Q52LA3)
5. LIN9 (Protein lin-9 homolog, UniProt Q5TKA1)
6. LIN54 (Protein lin-54 homolog, UniProt Q6MZP7)
7. LIN37 (Protein lin-37 homolog, UniProt Q96GY3)

PDB structures: 6C48, 7n40
Evidence: biological system reconstruction evidence based on inference from background scientific knowledge used in manual assertion (ECO:0005547)
References: PMID 35082292, PMID 32559189, PMID 30224471, PMID 22391450